Pathway figure: Metabolic network of recombinant E
Paper: Rational design and construction of an efficient E. coli for production of diapolycopendioic acid. Pornkamol Unrean, et al. Metab Eng. ;12(2):112-122. PMC2875070, Fig. 1

Caption: Metabolic network of recombinant E. coli expressing the biosynthesis pathway of diapolycopendial/diapolycopendioic acid. Reaction designations in the network correspond to the reaction number in the Elementary Mode Analysis. Reactions shown in green are introduced into the cell via genes on plasmid pACMNOx. External metabolites are underlined.
